TRNA modification in Stenotrophomonas maltophilia (strain R551-3)

Class: tRNA modification

Member: tRNA-cytidine(32) 2-sulfurtransferase, gene ttcA (Smal_0058), UniProt B4SRP3, EC 2.8.1.-
  cytidine(32) in tRNA + S-sulfanyl-L-cysteinyl-[cysteine desulfurase] + AH2 + ATP => 2-thiocytidine(32) in tRNA + L-cysteinyl-[cysteine desulfurase] + A + AMP + diphosphate + H(+) [RHEA:57048]
  Cofactors: Mg(2+), [4Fe-4S] cluster
  Location: Cytoplasm
  Evidence for the pathway: by sequence model
